Data on one enzyme class from the literature (BRENDA) (part 14 of 14)

Application:
- diagnostics (expression of CBR mRNA is a significant prognostic factor in nonsmall-cell lung cancer and is inversely associated with tumor progression and angiogenesis); Homo sapiens [Takenaka 2005]
- drug development (CBR1 inhibition can improve the therapeutic response to doxorubicin and reduce its side effects); Homo sapiens [Kassner 2008]
- drug development (the cardioprotectant 7-monohydroxyethylrutoside inhibits CBR1 activity. CBR1 V88I genotype status and the type of anthracycline substrate dictate the inhibition of CBR1 activity. Inhibition of CBR1 activity shall be considered during the development of novel cardioprotectants against anthracycline-related cardiotoxicity); Homo sapiens [Gonzalez-Covarrubias 2008]
- food industry (mequindox, inhibitor of several Gram-positive and Gram-negative bacteria, is reduced by carbonyl reductase CBR1); Sus scrofa [Tang 2012]
- industry (enzyme has a promising future for industrial application); Scheffersomyces stipitis [Ye 2009a]
- industry (improved (R)-1-phenyl-1,2-ethanediol production by a codon optimized R-specific carbonyl reductase whose coding gene rcr is engineered by truncating its disorder sequence of 4-27 bp at 5'-terminus and adaption of codon usage bias in Escherichia coli. It will provide a new method to establish an effective expression system for improving chiral alcohol productivity by codon optimization); Candida parapsilosis [Zhang 2009a]
- industry (modification of coenzyme specificity and alteration of product enantioselectivity in SDRs by using the protein engineering approach, which will have valuable industrial applications); Candida parapsilosis [Zhang 2009b]
- medicine (antidepressant bupropion is reduced to erythrohydrobupropion and threohydrobupropion in liver. Menadione and 18beta-glycyrrhetinic acid are inhibitory); Homo sapiens [Molnari 2012]
- medicine (the single nucleotide polymorphisms in the human CBR1 gene generating the V88I and P131S mutations may prove to be clinically useful genetic biomarkers for guiding anthracycline therapy in cancer patients to minimize adverse effects); Homo sapiens [Bains 2009]
- synthesis (coexpression with glucose dehydrogenase from Bacillus subtilis for NADPH regeneration in Escherichia coli and optimization of linker peptides used for the fusion expression of carbonyl reductase and glucose dehydrogenase. Up to 297.3 g/L (R)-[3,5-bis(trifluoromethyl)phenyl] ethanol with enantiopurity >99.9% ee is produced via reduction of 1.2 M of substrate with a 96.7% yield and productivity of 29.7 g/(L h)); Lentilactobacillus kefiri [Chen 2016]
- synthesis (enzyme is useful for production of ethyl (S)-4-chloro-3-hydroxybutanoate, which is used in the synthesis of pharmacologically and biologically important compouds); Kluyveromyces lactis [Yamamoto 2002]
- synthesis (enzyme might be useful for production of ethyl (S)-4-chloro-3-hydroxybutanoate, which is used in the synthesis of pharmacologically and biologically important compounds); Cylindrocarpon sclerotigenum [Saratani 2003]
- synthesis (enzyme product ethyl (S)-4-chloro-3-hydroxybutanoate is a chiral compound valuable as a building block for pharmaceuticals); Starmerella magnoliae [Suwa 2012]
- synthesis (in situ expression in Candida leads to over fourfold higher activity for conversion of racemic (R,S)-1-phenyl-1,2-ethanediol to 2-hydroxyacetophenone, while maintaining the activity for catalyzing 2-hydroxyacetophenone to (S)-1-phenyl-1,2-ethanediol. A recombinant Candida parapsilosis converts racemic (R,S)-1-phenyl-1,2-ethanediol to its (S)-isomer with an optical purity of 98.8% and a yield of 48.4%. The biotransformation duration is reduced from 48 to 13 h); Candida parapsilosis CCTCC M203011 [Zhang 2016]
- synthesis (optimum substrate, 2,2,2-trifluoroacetophenone, is asymmetrically reduced in a coupled NADPH-regeneration system with an enantioselectivity of 99.8% and a conversion of 98%); Thermotoga maritima [Ma 2013]
- synthesis (production of Geotrichum candidum carbonyl reductase in a laboratory scale stirred tank bioreactor, optimization of conditions. At controlled pH value of 5.5 the specific enzyme activity is highest with 306 U/mg. Optimization of glucose concentration yields 21 g/l cell mass with 9770 U enzyme activity/g glucose); Geotrichum candidum [Bhattacharyya 2008]
- synthesis (production of carbonyl reductase by Candida viswanathii in 6.6 l fermentor, using controlled pH value at 8.0, aeration rate 1 vvm and an agitation speed of 250 rpm at 25°C. Use of enzyme for preparative scale reduction of N,N-dimethyl-3-keto-2-thienyl-propanamine to (S)-N,N-dimethyl-3-keto-2-thienyl-propanamine); Candida viswanathii [Soni 2008]
- synthesis (semienzymatic production of (R)-3-styrene oxide); Rhodotorula glutinis [Kizaki 2005]
- synthesis (synthesis of (3S)-acetoin in a coupled system consisting of glucose dehydrogenase from Bacillus subtilis 168 and the NADPH-dependent carbonyl reductase. Under the optimal conditions, 12.2 g/l (3S)-acetoin is produced from 14.3 g/l diacetyl in 75 min); Gluconobacter oxydans [Gao 2013]
- synthesis (synthesis of (R)-beta-hydroxynitriles with good optical purity by use of recombinant carbonyl reductase and further conversion to (R)-beta-hydroxy carboxylic acids via a nitrilase-catalyzed hydrolysis); Starmerella magnoliae [Zhu 2007]
- synthesis (the enzyme is useful for stereoselective enzymatic synthesis of chiral alcohols and chiral alcohol intermediates of pharmaceutical importance); Starmerella magnoliae [Zhu 2006a]

Enzyme: EC 1.1.1.184: carbonyl reductase (NADPH).
Names used:
- enzyme belongs to the short-chain dehydrogenase/reductase family of enzymes; Streptomyces coelicolor, Drosophila melanogaster [Teartasin 2004, Sgraja 2004]
- the enzyme belongs to the short-chain dehydrogenase/reductase family; Sus scrofa, Drosophila melanogaster, Homo sapiens [Aoki 2006, Maser 2006a]
- the enzyme belongs to the short-chain dehydrogenases/reductases family; Sporidiobolus salmonicolor [Kamitori 2005]
- the enzyme is a member of the short-chain dehydrogenase/reductase family; Starmerella magnoliae [Morikawa 2005]
- (R) specific carbonyl reductase; Candida parapsilosis [Karanam 2019]
- (S)-specific carbonyl reductase; Candida parapsilosis [Sudhakara 2017]
- 2,5-diketo-D-gluconic acid reductase; Thermotoga maritima [Ma 2013]
- aldo-keto reductase; Thermotoga maritima [Ma 2013]
- carbonyl reductase; Homo sapiens, Kluyveromyces lactis, Cylindrocarpon sclerotigenum, Rhodotorula glutinis, Sus scrofa, Cricetulus griseus, Oryctolagus cuniculus, Drosophila melanogaster, Candida viswanathii, Scheffersomyces stipitis [Doorn 2004, Yamamoto 2002, Saratani 2003, Kizaki 2005, Usami 2003, Terada 2003, Imamura 2003, Sgraja 2004, Shimada 2003, Maser 2006a, Kansal 2009, Ye 2009a, Miura 2009a, El-Hawari 2009]
- carbonyl reductase 1; Homo sapiens, Bacillus cereus, Mus musculus, Ogataea minuta, Equus caballus [Slupe 2005, Kassner 2008, Bains 2009, Gonzalez-Covarrubias 2009, Gonzalez-Covarrubias 2008, Barracco 2020, Qin 2019, Moschini 2017, Ramsden 2018, Breysse 2020, Honda 2019, Morgan 2017, Kandeel 2019]
- carbonyl reductase 3; Homo sapiens, Cricetulus griseus, Rattus norvegicus, Mus musculus [Lakhman 2005, Miura 2009b, Breysse 2020]
- carbonyl reductase S1; Starmerella magnoliae [Zhu 2006a, Suwa 2012]
- CBR; Homo sapiens [Takenaka 2005]
- CBR 1; Homo sapiens [Staab 2011]
- CBR 3; Homo sapiens [Staab 2011]
- CBR1; Homo sapiens, Sus scrofa, Gallus gallus, Canis lupus familiaris, Mus musculus, Bacillus cereus, Ogataea minuta, Equus caballus [Slupe 2005, El-Hawari 2009, Kassner 2008, Gonzalez-Covarrubias 2009, Gonzalez-Covarrubias 2008, Hartmanova 2013, Tang 2012, Ferguson 2015, Lim 2013, Barracco 2020, Qin 2019, Moschini 2017, Ramsden 2018, Breysse 2020, Honda 2019, Morgan 2017, Kandeel 2019]
- CBR3; Homo sapiens, Cricetulus griseus, Rattus norvegicus, Mus musculus [Lakhman 2005, Miura 2009b, El-Hawari 2009, Kassner 2008, Breysse 2020]
- CHCR; Cricetulus griseus [Terada 2003]
- CHCR1; Cricetulus griseus [Miura 2009a]
- CHCR2; Cricetulus griseus [Miura 2009a]
- CHCR3; Cricetulus griseus [Miura 2009a]
- CR; Homo sapiens, Sus scrofa, Cricetulus griseus, Oryctolagus cuniculus, Drosophila melanogaster [Doorn 2004, Usami 2003, Terada 2003, Imamura 2003, Aoki 2006, Maser 2006a]
- CR125; Lentilactobacillus kefiri [Zhang 2021]
- crc1; [Candida] boidinii [Jin 2019]
- CSCR1; Cylindrocarpon sclerotigenum [Saratani 2003]
- Gox0644; Gluconobacter oxydans [Schweiger 2010]
- Gox1615; Gluconobacter oxydans [Schweiger 2010]
- hCBR1; Homo sapiens [Rotondo 2016, Liang 2015]
- ketoreductase; Streptomyces coelicolor [Teartasin 2004]
- KLCR1; Kluyveromyces lactis [Yamamoto 2002]
- KR; Streptomyces coelicolor [Teartasin 2004]
- LOC415661 (locus name); Gallus gallus [Fukuda 2015]
- LOC610164 (locus name); Canis lupus familiaris [Ferguson 2015]
- microsomal carbonyl reductase; Rattus norvegicus [Imamura 2005]
- NADP+-dependent ADH; Methanobacterium palustre [Bleicher 1991]
- NADPH-dependent carbonyl reductase; Starmerella magnoliae, Neurospora crassa, Bacillus cereus, Ogataea minuta [Morikawa 2005, Richter 2011, Qin 2019, Honda 2019]
- NADPH-dependent carbonyl reductase S1; Starmerella magnoliae [Suwa 2012]
- NCCR; Neurospora crassa [Richter 2011]
- peroxisomal-type carbonyl reductase; Canis lupus familiaris [Endo 2007]
- PHCR; Sus scrofa [Usami 2003, Aoki 2006, Oginuma 2005]
- PTCR; Canis lupus familiaris [Endo 2007]
- R-specific carbonyl reductase; Candida parapsilosis [Zhang 2009a]
- reductase S1; Starmerella magnoliae [Morikawa 2005]
- RLCR; Oryctolagus cuniculus [Imamura 2003]
- SCR; Saccharomyces cerevisiae, Candida parapsilosis [Ema 2006, Zhang 2009b, Zhang 2008b]
- SCR9; Rhodotorula toruloides [Wang 2018]
- SDR21C1; Homo sapiens [Hartmanova 2013]
- secondary-alcohol: NADP+-oxidoreductase; Homo sapiens [Maser 2006a]
- short-chain (S)-1-phenyl-1,2-ethanediol dehydrogenase; Candida parapsilosis [Zhang 2008b]
- short-chain carbonyl reductase; Candida parapsilosis [Zhang 2009b]
- sniffer; Drosophila melanogaster [Maser 2006a]
- SRED; Candida parapsilosis [Sudhakara 2017]
- SSCR; Sporidiobolus salmonicolor [Kamitori 2005, Zhu 2006b, Zhu 2006c]
- SyS1; Starmerella magnoliae [Hu 2020]
- tetrameric carbonyl reductase; Sus scrofa [Shimada 2014]
- Tm1743; Thermotoga maritima [Ma 2013]
- Tm_1743; Thermotoga maritima [Hou 2015]
- xenobiotic carbonyl reductase; Homo sapiens [Maser 2006b]
- YGL039w1; Kluyveromyces marxianus [Akita 2015]
- YGL039w2; Kluyveromyces marxianus [Akita 2015]
- YtbE; Bacillus sp. (in: Bacteria) [Ni 2011]
- YueD; Bacillus subtilis [Naeem 2018, Luo 2019]

References:
[Teartasin 2004] Teartasin, W.; Limpkin, C.; Glod, F.; Spencer, J.; Cox, R.J.; Simpson, T.J.; Crosby, J.; Crump, M.P.; Hadfield, A.T. Expression, purification and preliminary x-ray diffraction analysis of a ketoreductase from a type II polyketide synthase (2004), Acta Crystallogr. Sect. D, D60, 1137-1138.
[Doorn 2004] Doorn, J.A.; Maser, E.; Blum, A.; Claffey, D.J.; Petersen, D.R. Human carbonyl reductase catalyzes reduction of 4-oxonon-2-enal (2004), Biochemistry, 43, 13106-13114.
[Yamamoto 2002] Yamamoto, H.; Kimoto, N.; Matsuyama, A.; Kobayashi, Y. Purification and properties of a carbonyl reductase useful for production of ethyl (S)-4-chloro-3-hydroxybutanoate from Kluyveromyces lactis (2002), Biosci. Biotechnol. Biochem., 66, 1775-1778.
[Saratani 2003] Saratani, Y.; Uheda, E.; Yamamoto, H.; Nishimura, A.; Yoshizako, F. Purification and properties of a carbonyl reductase involved in stereoselective reduction of ethyl 4-chloro-3-oxobutanoate from Cylindrocarpon sclerotigenum IFO 31855 (2003), Biosci. Biotechnol. Biochem., 67, 1417-1420.
[Kizaki 2005] Kizaki, N.; Sawa, I.; Yano, M.; Yasohara, Y.; Hasegawa, J. Purification and characterization of a yeast carbonyl reductase for synthesis of optically active (R)-styrene oxide derivatives (2005), Biosci. Biotechnol. Biochem., 69, 79-86.
[Usami 2003] Usami, N.; Ishikura, S.; Abe, H.; Nagano, M.; Uebuchi, M.; Kuniyasu, A.; Otagiri, M.; Nakayama, H.; Imamura, Y.; Hara, A. Cloning, expression and tissue distribution of a tetrameric form of pig carbonyl reductase (2003), Chem. Biol. Interact., 143-144, 353-361.
[Terada 2003] Terada, T.; Sugihara, Y.; Nakamura, K.; Mizobuchi, H.; Maeda, M. Further characterization of chinese hamster carbonyl reductases (CHCRs) (2003), Chem. Biol. Interact., 143-144, 373-381.
[Imamura 2003] Imamura, Y.; Koga, T.; Shimada, H.; Otagiri, M. Inactivation of rabbit liver carbonyl reductase by phenylglyoxal and 2,3,4-trinitrobenzenesulfonate sodium (2003), J. Enzyme Inhib. Med. Chem., 18, 35-39.
[Sgraja 2004] Sgraja, T.; Ulschmid, J.; Becker, K.; Schneuwly, S.; Klebe, G.; Reuter, K.; Heine, A. Structural insights into the neuroprotective-acting carbonyl reductase Sniffer of Drosophila melanogaster (2004), J. Mol. Biol., 342, 1613-1624.
[Shimada 2003] Shimada, H.; Fujiki, S.; Oginuma, M.; Asakawa, M.; Okawara, T.; Kato, K.; Yamamura, S.; Akita, H.; Hara, A.; Imamura, Y. Stereoselective reduction of 4-benzoylpyridine by recombinant pig heart carbonyl reductase (2003), J. Mol. Catal. B, 23, 29-35.
[Aoki 2006] Aoki, K.; Tanaka, N.; Ishikura, S.; Araki, N.; Imamura, Y.; Hara, A.; Nakamura, K.T. Crystallization and preliminary X-ray crystallographic studies of pig heart carbonyl reductase (2006), Acta Crystallogr. Sect. F, 62, 1037-1040.
[Maser 2006a] Maser, E. Neuroprotective role for carbonyl reductase? (2006), Biochem. Biophys. Res. Commun., 340, 1019-1022.
[Imamura 2005] Imamura, Y.; Shimada, H. Differential pharmacokinetics of acetohexamide in male Wistar-Imamichi and Sprague-Dawley rats: role of microsomal carbonyl reductase (2005), Biol. Pharm. Bull., 28, 185-187.
[Morikawa 2005] Morikawa, S.; Nakai, T.; Yasohara, Y.; Nanba, H.; Kizaki, N.; Hasegawa, J. Highly active mutants of carbonyl reductase S1 with inverted coenzyme specificity and production of optically active alcohols (2005), Biosci. Biotechnol. Biochem., 69, 544-552.
[Takenaka 2005] Takenaka, K.; Ogawa, E.; Oyanagi, H.; Wada, H.; Tanaka, F. Carbonyl reductase expression and its clinical significance in non-small-cell lung cancer (2005), Cancer Epidemiol. Biomarkers Prev., 14, 1972-1975.
[Slupe 2005] Slupe, A.; Williams, B.; Larson, C.; Lee, L.M.; Primbs, T.; Bruesch, A.J.; Bjorklund, C.; Warner, D.L.; Peloquin, J.; Shadle, S.E.; Gambliel, H.A.; Cusack, B.J.; Olson, R.D.; Charlier, H.A. Reduction of 13-deoxydoxorubicin and daunorubicinol anthraquinones by human carbonyl reductase (2005), Cardiovasc. Toxicol., 5, 365-376.
[Oginuma 2005] Oginuma, M.; Shimada, H.; Imamura, Y. Involvement of carbonyl reductase in superoxide formation through redox cycling of adrenochrome and 9,10-phenanthrenequinone in pig heart (2005), Chem. Biol. Interact., 155, 148-154.
[Lakhman 2005] Lakhman, S.S.; Ghosh, D.; Blanco, J.G. Functional significance of a natural allelic variant of human carbonyl reductase 3 (CBR3) (2005), Drug Metab. Dispos., 33, 254-257.
[Kamitori 2005] Kamitori, S.; Iguchi, A.; Ohtaki, A.; Yamada, M.; Kita, K. X-ray structures of NADPH-dependent carbonyl reductase from Sporobolomyces salmonicolor provide insights into stereoselective reductions of carbonyl compounds (2005), J. Mol. Biol., 352, 551-558.
[Zhu 2006a] Zhu, D.; Yang, Y.; Hua, L. Stereoselective enzymatic synthesis of chiral alcohols with the use of a carbonyl reductase from Candida magnoliae with anti-Prelog enantioselectivity (2006), J. Org. Chem., 71, 4202-4205.
[Zhu 2006b] Zhu, D.; Hua, L. Enantioselective enzymatic reductions of sterically bulky aryl alkyl ketones catalyzed by a NADPH-dependent carbonyl reductase (2006), J. Org. Chem., 71, 9484-9486.
[Maser 2006b] Maser, E.; Wsol, V.; Martin, H.J. 11beta-Hydroxysteroid dehydrogenase type 1: purification from human liver and characterization as carbonyl reductase of xenobiotics (2006), Mol. Cell. Endocrinol., 248, 34-37.
[Zhu 2006c] Zhu, D.; Yang, Y.; Buynak, J.D.; Hua, L. Stereoselective ketone reduction by a carbonyl reductase from Sporobolomyces salmonicolor. Substrate specificity, enantioselectivity and enzyme-substrate docking studies (2006), Org. Biomol. Chem., 4, 2690-2695.
[Ema 2006] Ema, T.; Yagasaki, H.; Okita, N.; Takeda, M.; Sakai, T. Asymmetric reduction of ketones using recombinant E. coli cells that produce a versatile carbonyl reductase with high enantioselectivity and broad substrate specificity (2006), Tetrahedron, 62, 6143-6149.
[Endo 2007] Endo, S.; Matsunaga, T.; Nagano, M.; Abe, H.; Ishikura, S.; Imamura, Y.; Hara, A. Characterization of an oligomeric carbonyl reductase of dog liver: its identity with peroxisomal tetrameric carbonyl reductase (2007), Biol. Pharm. Bull., 30, 1787-1791.
[Bhattacharyya 2008] Bhattacharyya, M.S.; Singh, A.; Banerjee, U.C. Production of carbonyl reductase by Geotrichum candidum in a laboratory scale bioreactor (2008), Biores. Technol., 99, 8765-8770.
[Soni 2008] Soni, P.; Kansal, H.; Banerjee, U.C. Optimization of process parameters for the production of carbonyl reductase by Candida viswanathii in a laboratory-scale fermentor (2008), J. Ind. Microbiol. Biotechnol., 35, 167-173.
[Zhu 2007] Zhu, D.; Ankati, H.; Mukherjee, C.; Yang, Y.; Biehl, E.R.; Hua, L. Asymmetric reduction of beta-ketonitriles with a recombinant carbonyl reductase and enzymatic transformation to optically pure beta-hydroxy carboxylic acids (2007), Org. Lett., 9, 2561-2563.
[Zhang 2009a] Zhang, R.; Xu, Y.; Geng, Y.; Wang, S.; Sun, Y.; Xiao, R. Improved production of (R)-1-phenyl-1,2-ethanediol by a codon-optimized R-specific carbonyl reductase from Candida parapsilosis in Escherichia coli (2009), Appl. Biochem. Biotechnol., 160, 868-878.
[Zhang 2009b] Zhang, R.; Xu, Y.; Sun, Y.; Zhang, W.; Xiao, R. Ser67Asp and His68Asp substitutions in candida parapsilosis carbonyl reductase alter the coenzyme specificity and enantioselectivity of ketone reduction (2009), Appl. Environ. Microbiol., 75, 2176-2183.
[Kansal 2009] Kansal, H.; Banerjee, U.C. Enhancing the biocatalytic potential of carbonyl reductase of Candida viswanathii using aqueous-organic solvent system (2009), Biores. Technol., 100, 1041-1047.
[Ye 2009a] Ye, Q.; Yan, M.; Xu, L.; Cao, H.; Li, Z.; Chen, Y.; Li, S.; Ying, H. A novel carbonyl reductase from Pichia stipitis for the production of ethyl (S)-4-chloro-3-hydroxybutanoate (2009), Biotechnol. Lett., 31, 537-542.
[Miura 2009a] Miura, T.; Nishinaka, T.; Takama, M.; Murakami, M.; Terada, T. Chinese hamster monomeric carbonyl reductases of the short-chain dehydrogenase/reductase superfamily (2009), Chem. Biol. Interact., 178, 110-116.
[Miura 2009b] Miura, T.; Itoh, Y.; Takada, M.; Tsutsui, H.; Yukimura, T.; Nishinaka, T.; Terada, T. Investigation of the role of the amino acid residue at position 230 for catalysis in monomeric carbonyl reductase 3 (2009), Chem. Biol. Interact., 178, 211-214.
[El-Hawari 2009] El-Hawari, Y.; Favia, A.D.; Pilka, E.S.; Kisiela, M.; Oppermann, U.; Martin, H.J.; Maser, E. Analysis of the substrate-binding site of human carbonyl reductases CBR1 and CBR3 by site-directed mutagenesis (2009), Chem. Biol. Interact., 178, 234-241.
[Kassner 2008] Kassner, N.; Huse, K.; Martin, H.J.; Goedtel-Armbrust, U.; Metzger, A.; Meineke, I.; Brockmoeller, J.; Klein, K.; Zanger, U.M.; Maser, E.; Wojnowski, L. Carbonyl reductase 1 is a predominant doxorubicin reductase in the human liver (2008), Drug Metab. Dispos., 36, 2113-2120.
[Bains 2009] Bains, O.S.; Karkling, M.J.; Grigliatti, T.A.; Reid, R.E.; Riggs, K.W. Two nonsynonymous single nucleotide polymorphisms of human carbonyl reductase 1 demonstrate reduced in vitro metabolism of daunorubicin and doxorubicin (2009), Drug Metab. Dispos., 37, 1107-1114.
[Gonzalez-Covarrubias 2009] Gonzalez-Covarrubias, V.; Zhang, J.; Kalabus, J.L.; Relling, M.V.; Blanco, J.G. Pharmacogenetics of human carbonyl reductase 1 (CBR1) in livers from black and white donors (2009), Drug Metab. Dispos., 37, 400-407.
[Gonzalez-Covarrubias 2008] Gonzalez-Covarrubias, V.; Kalabus, J.L.; Blanco, J.G. Inhibition of polymorphic human carbonyl reductase 1 (CBR1) by the cardioprotectant flavonoid 7-monohydroxyethyl rutoside (monoHER) (2008), Pharm. Res., 25, 1730-1734.
[Zhang 2008b] Zhang, R.; Zhu, G.; Zhang, W.; Cao, S.; Ou, X.; Li, X.; Bartlam, M.; Xu, Y.; Zhang, X.C.; Rao, Z. Crystal structure of a carbonyl reductase from Candida parapsilosis with anti-Prelog stereospecificity (2008), Protein Sci., 17, 1412-1423.
[Suwa 2012] Suwa, Y.; Ohtsuka, J.; Miyakawa, T.; Imai, F.L.; Okai, M.; Sawano, Y.; Yasohara, Y.; Kataoka, M.; Shimizu, S.; Tanokura, M. Expression, purification, crystallization and preliminary X-ray analysis of carbonyl reductase S1 from Candida magnoliae (2012), Acta Crystallogr. Sect. F, 68, 540-542.
[Ma 2013] Ma, Y.H.; Lv, D.Q.; Zhou, S.; Lai, D.Y.; Chen, Z.M. Characterization of an aldo-keto reductase from Thermotoga maritima with high thermostability and a broad substrate spectrum (2013), Biotechnol. Lett., 35, 757-762.
[Richter 2011] Richter, N.; Hummel, W. Biochemical characterisation of a NADPH-dependent carbonyl reductase from Neurospora crassa reducing alpha- and beta-keto esters (2011), Enzyme Microb. Technol., 48, 472-479.
[Schweiger 2010] Schweiger, P.; Gross, H.; Deppenmeier, U. Characterization of two aldo-keto reductases from Gluconobacter oxydans 621H capable of regio- and stereoselective alpha-ketocarbonyl reduction (2010), Appl. Microbiol. Biotechnol., 87, 1415-1426.
[Ni 2011] Ni, Y.; Li, C.X.; Ma, H.M.; Zhang, J.; Xu, J.H. Biocatalytic properties of a recombinant aldo-keto reductase with broad substrate spectrum and excellent stereoselectivity (2011), Appl. Microbiol. Biotechnol., 89, 1111-1118.
[Gao 2013] Gao, C.; Zhang, L.; Xie, Y.; Hu, C.; Zhang, Y.; Li, L.; Wang, Y.; Ma, C.; Xu, P. Production of (3S)-acetoin from diacetyl by using stereoselective NADPH-dependent carbonyl reductase and glucose dehydrogenase (2013), Biores. Technol., 137, 111-115.
[Staab 2011] Staab, C.A.; Hartmanova, T.; El-Hawari, Y.; Ebert, B.; Kisiela, M.; Wsol, V.; Martin, H.J.; Maser, E. Studies on reduction of S-nitrosoglutathione by human carbonyl reductases 1 and 3 (2011), Chem. Biol. Interact., 191, 95-103.
[Hartmanova 2013] Hartmanova, T.; Tambor, V.; Len?o, J.; Staab-Weijnitz, C.A.; Maser, E.; Wsol, V. S-nitrosoglutathione covalently modifies cysteine residues of human carbonyl reductase 1 and affects its activity (2013), Chem. Biol. Interact., 202, 136-145.
[Tang 2012] Tang, X.; Mu, P.; Wu, J.; Jiang, J.; Zhang, C.; Zheng, M.; Deng, Y. Carbonyl reduction of mequindox by chicken and porcine cytosol and cloned carbonyl reductase 1 (2012), Drug Metab. Dispos., 40, 788-795.
[Bleicher 1991] Bleicher, K.; Winter, J. Purification and properties of F420- and NADP(+)-dependent alcohol dehydrogenases of Methanogenium liminatans and Methanobacterium palustre, specific for secondary alcohols (1991), Eur. J. Biochem., 200, 43-51.
[Molnari 2012] Molnari, J.; Myers, A. Carbonyl reduction of bupropion in human liver (2012), Xenobiotica, 42, 550-561.
[Hou 2015] Hou, H.; Li, R.; Wang, X.; Yuan, Z.; Liu, X.; Chen, Z.; Xu, X. Crystallographic analysis of a novel aldo-keto reductase from Thermotoga maritima in complex with NADP+ (2015), Acta Crystallogr. Sect. F, 71, 847-855.
[Ferguson 2015] Ferguson, D.C.; Cheng, Q.; Blanco, J.G. Characterization of the canine snthracycline-metabolizing enzyme carbonyl reductase 1 (cbr1) and the functional isoform cbr1 V218 (2015), Drug Metab. Dispos., 43, 922-927.
[Fukuda 2015] Fukuda, Y.; Sone, T.; Sakuraba, H.; Araki, T.; Ohshima, T.; Shibata, T.; Yoneda, K. A novel NAD(P)H-dependent carbonyl reductase specifically expressed in the thyroidectomized chicken fatty liver: catalytic properties and crystal structure (2015), FEBS J., 282, 3918-3928.
[Akita 2015] Akita, H.; Watanabe, M.; Suzuki, T.; Nakashima, N.; Hoshino, T. Molecular cloning and characterization of two YGL039w genes encoding broad specificity NADPH-dependent aldehyde reductases from Kluyveromyces marxianus strain DMB1 (2015), FEMS Microbiol. Lett., 362, pii: fnv116.
[Rotondo 2016] Rotondo, R.; Moschini, R.; Renzone, G.; Tuccinardi, T.; Balestri, F.; Cappiello, M.; Scaloni, A.; Mura, U.; Del-Corso, A. Human carbonyl reductase 1 as efficient catalyst for the reduction of glutathionylated aldehydes derived from lipid peroxidation (2016), Free Radic. Biol. Med., 99, 323-332.
[Lim 2013] Lim, S.; Shin, J.Y.; Jo, A.; Jyothi, K.R.; Nguyen, M.N.; Choi, T.G.; Kim, J.; Park, J.H.; Eun, Y.G.; Yoon, K.S.; Ha, J.; Kim, S.S. Carbonyl reductase 1 is an essential regulator of skeletal muscle differentiation and regeneration (2013), Int. J. Biochem. Cell Biol., 45, 1784-1793.
[Shimada 2014] Shimada, H.; Tanigawa, T.; Matayoshi, K.; Katakura, K.; Babazono, K.; Takayama, H.; Murahashi, T.; Akita, H.; Higuchi, T.; Eto, M.; Imamura, Y. Comparative inhibition of tetrameric carbonyl reductase activity in pig heart cytosol by alkyl 4-pyridyl ketones (2014), J. Enzyme Inhib. Med. Chem., 29, 397-400.
[Liang 2015] Liang, Q.; Liu, R.; Du, S.; Ding, Y. Structural insights on the catalytic site protection of human carbonyl reductase 1 by glutathione (2015), J. Struct. Biol., 192, 138-144.
[Zhang 2016] Zhang, R.; Wang, L.; Xu, Y.; Liang, H.; Zhou, X.; Jiang, J.; Li, Y.; Xiao, R.; Ni, Y. In situ expression of (R)-carbonyl reductase rebalancing an asymmetric pathway improves stereoconversion efficiency of racemic mixture to (S)-phenyl-1,2-ethanediol in Candida parapsilosis CCTCC M203011 (2016), Microb. Cell Fact., 15, 143.
[Chen 2016] Chen, K.; Li, K.; Deng, J.; Zhang, B.; Lin, J.; Wei, D. Carbonyl reductase identification and development of whole-cell biotransformation for highly efficient synthesis of (R)-[3,5-bis(trifluoromethyl)phenyl] ethanol (2016), Microb. Cell Fact., 15, 191.
[Jin 2019] Jin, Q.; Wu, Z.; Dou, Y.; Yang, Y.; Xia, J.; Jin, Z. A novel carbonyl reductase with anti-Prelog stereospecificity for the production of t-butyl 6-cyano-(3R,5R)-dihydroxyhexanoate (2019), 3 Biotech, 9, 194 .
[Barracco 2020] Barracco, V.; Moschini, R.; Renzone, G.; Cappiello, M.; Balestri, F.; Scaloni, A.; Mura, U.; Del-Corso, A. Dehydrogenase/reductase activity of human carbonyl reductase 1 with NADP(H) acting as a prosthetic group (2020), Biochem. Biophys. Res. Commun., 522, 259-263 .
[Naeem 2018] Naeem, M.; Rehman, A.; Shen, B.; Ye, L.; Yu, H. Semi-rational engineering of carbonyl reductase YueD for efficient biosynthesis of halogenated alcohols with in situ cofactor regeneration (2018), Biochem. Eng. J., 137, 62-70 .
[Zhang 2021] Zhang, X.J.; Zhou, R.; Wu, D.; Tang, Y.Q.; Wang, M.Y.; Liu, Z.Q.; Zheng, Y.G. Efficient production of an ezetimibe intermediate using carbonyl reductase coupled with glucose dehydrogenase (2021), Biotechnol. Prog., 37, e3068 .
[Luo 2019] Luo, W.; Du, H.; Bonku, E.; Hou, Y.; Li, L.; Wang, X.; Yang, Z. An alkali-tolerant carbonyl reductase from Bacillus subtilis by gene mining identification and application (2019), Catal. Lett., 149, 2973-2983 .
[Qin 2019] Qin, Y.; Ruan, T.; Hou, H.; Hou, Y.; Yang, Z.; Quan, C. A novel thermal stable carbonyl reductase from Bacillus cereus by gene mining as biocatalyst for beta-carbonyl ester asymmetric reduction reaction (2019), Catal. Lett., 149, 610-618 .
[Karanam 2019] Karanam, V.; Chaudhury, D.; Chadha, A. Understanding (R) specific carbonyl reductase from candida parapsilosis ATCC 7330 [CpCR] Substrate scope, kinetic studies and the role of zinc (2019), Catalysts, 9, 702 .
[Moschini 2017] Moschini, R.; Rotondo, R.; Renzone, G.; Balestri, F.; Cappiello, M.; Scaloni, A.; Mura, U.; Del-Corso, A. Kinetic features of carbonyl reductase 1 acting on glutathionylated aldehydes (2017), Chem. Biol. Interact., 276, 127-132 .
[Ramsden 2018] Ramsden, D.; Smith, D.; Arenas, R.; Frederick, K.; Cerny, M.A. Identification and characterization of a selective human carbonyl reductase 1 substrate (2018), Drug Metab. Dispos., 46, 1434-1440 .
[Breysse 2020] Breysse, D.H.; Boone, R.M.; Long, C.M.; Merrill, M.E.; Schaupp, C.M.; White, C.C.; Kavanagh, T.J.; Schmidt, E.E.; Merrill, G.F. Carbonyl reductase 1 plays a significant role in converting doxorubicin to cardiotoxic doxorubicinol in mouse liver, but the majority of the doxorubicinol-forming activity remains unidentified (2020), Drug Metab. Dispos., 48, 187-197 .
[Honda 2019] Honda, K.; Ono, T.; Okano, K.; Miyake, R.; Dekishima, Y.; Kawabata, H. Expression of engineered carbonyl reductase from Ogataea minuta in Rhodococcus opacus and its application to whole-cell bioconversion in anhydrous solvents (2019), J. Biosci. Bioeng., 127, 145-149 .
[Sudhakara 2017] Sudhakara, S.; Chadha, A. A carbonyl reductase from Candida parapsilosis ATCC 7330 substrate selectivity and enantiospecificity (2017), Org. Biomol. Chem., 15, 4165-4171 .
[Wang 2018] Wang, X.; Lin, C.; Zhang, X.; Liu, Z.; Zheng, Y. Improvement of a newly cloned carbonyl reductase and its application to biosynthesize chiral intermediate of duloxetine (2018), Process Biochem., 70, 124-128 .
[Hu 2020] Hu, D.; Wen, Z.; Li, C.; Hu, B.; Zhang, T.; Li, J.; Wu, M. Characterization of a robust glucose 1-dehydrogenase, SyGDH, and its application in NADPH regeneration for the asymmetric reduction of haloketone by a carbonyl reductase in organic solvent/buffer system (2020), Process Biochem., 89, 55-62 .
[Morgan 2017] Morgan, R.A.; Beck, K.R.; Nixon, M.; Homer, N.Z.M.; Crawford, A.A.; Melchers, D.; Houtman, R.; Meijer, O.C.; Stomby, A.; Anderson, A.J.; Upreti, R.; Stimson, R.H.; Olsson, T.; Michoel, T.; Cohain, A.; Ruusalepp, A.; Schadt, E.E.; Bjoerkegren, J.L.M.; Andrew, R.; Kenyon, C.J.; Hadoke, P.W.F.; Odermatt, A.; Keen, J. Carbonyl reductase 1 catalyzes 20beta-reduction of glucocorticoids, modulating receptor activation and metabolic complications of obesity (2017), Sci. Rep., 7, 10633 .
[Kandeel 2019] Kandeel, M.; Al-Taher, A.; Al-Nazawi, M.; Ohhashi, K. Substructural dynamics of the phase-I drug metabolizing enzyme, carbonyl reductase 1, in response to various substrate and inhibitor configurations (2019), Trop. J. Pharm. Res., 18, 1635-1641 .